MNXR136328: anteisopentadecanoyl-lysylphosphatidylglycerol synthesis

Reaction: diphosphate + AMP + Anteisopentadecanoyllysylphophatidylglycerol = L-lysine + ATP + Dianteisopentadecanoylphosphatidylglycerol
Not balanced or not checked.

The same reaction in each source database:
- ModelSEED rxn10332 (anteisopentadecanoyl-lysylphosphatidylglycerol synthesis): ATP + L-Lysine + Dianteisopentadecanoylphosphatidylglycerol = PPi + AMP + H+ + Anteisopentadecanoyllysylphophatidylglycerol
